Text mining of the figure suggests these Homo sapiens genes: FADS1, DES, FADS6, EDA, GLA

Caption: Fatty acid synthesis in Mortierella alpina. The ω-6 and ω-3 pathways are highlighted by dark gray and light gray boxes, respectively. The ω-3 desaturase oPaFADS17 plays a major role in the pathway highlighted by the black box. FADS9, delta 9 desaturase; ELO9, delta 9 elongase; FADS12, delta 12 desaturase; FADS6, delta 6 desaturase; FADS15, delta 15 desaturase; ELO6, delta 6 elongase; FADS8, delta 8 desaturase; FADS5, delta 5 desaturase; FADS17, delta 17 desaturase; ELO5, delta 5 elongase; FADS19, delta 19 desaturase; FADS4, delta 4 desaturase; ELO7, delta 7 elongase.
Paper: Application of a ω-3 Desaturase with an Arachidonic Acid Preference to Eicosapentaenoic Acid Production in Mortierella alpina. Chengfeng Ge, et al. Front Bioeng Biotechnol. 2017;5:89. PMC5786553, F1
Pathway figure: Fatty acid synthesis in Mortierella alpina
